Dichlorvos
Oryctolagus cuniculus, Comparative Toxicogenomics Database, MeSH D004006

Dichlorvos results in decreased activity of protein:
- ACHE (PMID 6939284)
- BCHE (PMID 1276991)

Dichlorvos results in decreased activity of protein modified form:
- ACHE (PMID 10473783)

Interactions in context:
- pralidoxime inhibits the reaction [Dichlorvos results in decreased activity of ACHE protein modified form] (PMID 10473783)
- diacetylmonoxime inhibits the reaction [Dichlorvos results in decreased activity of BCHE protein] (PMID 1276991)
- [Dichlorvos results in decreased abundance of Oxygen] which results in decreased activity of MAOA protein (PMID 6443171)
- PON1 protein results in decreased abundance of Dichlorvos (PMID 20581384)
